# Nitrogen Drug Metabolism Action Pathway (PW146018)

Organism: Homo sapiens
Category: Drug Action

## Compounds and other labels in the diagram
Nitrogen